Reaction: alpha,alpha-trehalose + formate = a mycobacterial arabinogalactan + trehalose-cis-keto-mono-mycolate
Not balanced or not checked.
Compounds:
- alpha,alpha-trehalose (MNXM1364185; chebi:16551), C12H22O11, charge 0, SMILES OC[C@H]1O[C@H](O[C@H]2O[C@H](CO)[C@@H](O)[C@H](O)[C@H]2O)[C@H](O)[C@@H](O)[C@@H]1O
- formate (MNXM39; chebi:15740), CHO2, charge -1, SMILES [H]C(=O)[O-]
- a mycobacterial arabinogalactan (MNXM6334; metacycM:Mycobacterial-Arabinogalactans), C5H9O5*, charge 0, SMILES [*]O[C@@H]1O[C@H](CO)[C@@H](O)[C@@H]1O
- trehalose-cis-keto-mono-mycolate (MNXM7828; metacycM:CPD1G-1353), C98H188O14, charge 0, SMILES CCCCCCCCCCCCCCCCCCCCCCCCC(C(=O)OC[C@H]1O[C@H](O[C@H]2O[C@H](CO)[C@@H](O)[C@H](O)[C@H]2O)[C@H](O)[C@@H](O)[C@@H]1O)[C@H](O)CCCCCCCCCCCCCCCCCCCC1CC1CCCCCCCCCCCCCCCCC(=O)C(C)CCCCCCCCCCCCCCCCCC

The same reaction in each source database:
- MetaCyc: a mycobacterial arabinogalactan + trehalose-cis-keto-mono-mycolate => arabinogalactan-cis-keto-mycolate + alpha,alpha-trehalose

Names: trehalose-cis-keto-mono-mycolate O-mycolyltransferase
EC numbers: 2.3.1
Source identifiers: MetaCyc RXN1G-1636
MetaNetX MNXR123492
